EC 1.13.11.2: catechol 2,3-dioxygenase (BRENDA) (part 1 of 7)
Reaction: catechol + O2 = 2-hydroxymuconate-6-semialdehyde
Class: Oxidoreductases > Acting on single donors with incorporation of molecular oxygen (oxygenases) > With incorporation of two atoms of oxygen
Synonyms: 2,3-dihydroxybenzenesulfonate 2,3-dioxygenase, 3-sulfocatechol-2,3-dioxygenase, 3SC23O, A23O, AtdB, BupB, C2,3O, C23D, C23o, C23O-2G, C23O1, C23O2, C23Os, CatE, catechol 2,3 dioxygenase, catechol 2,3-di-2,3-pyrocatechase, catechol 2,3-dioxygenase, catechol 2,3-oxygenase, catechol oxygenase, catechol-2,3-dioxygenase, CbzE, CD-2,3, EC 1.13.1.2, ECDO, extradiol dioxygenase MhpB, Extradiol-cleaving catecholic dioxygenase, meta-cleavage dioxygenase, metapyrocatechase, More, oxygenase, PheB, pyrocatechol 2,3-dioxygenase, Saci_2295, SSO1223, SsoC2,3O, ssol_2912, tbuE, TdnC, TodE, XylE
BRENDA pathways: aerobic toluene degradation; phenol degradation
KEGG pathways: Benzoate degradation; Chlorocyclohexane and chlorobenzene degradation; Microbial metabolism in diverse environments
MetaCyc pathways: 2-nitrotoluene degradation; catechol degradation to 2-hydroxypentadienoate I; catechol degradation to 2-hydroxypentadienoate II; toluene degradation II (aerobic) (via 4-methylcatechol); toluene degradation to 2-hydroxypentadienoate (via toluene-cis-diol); toluene degradation to 2-hydroxypentadienoate I (via o-cresol)

Protein:
- Ralstonia pickettii, Ralstonia pickettii PKO1, Alcaligenes sp., Alcaligenes sp. 0-1, Pseudomonas putida, Pseudomonas sp., Pseudomonas aeruginosa, Rhodococcus rhodochrous, Rhodococcus rhodochrous CTM, Cupriavidus necator, Cupriavidus necator DSM 531, Geobacillus stearothermophilus, Escherichia coli, Geobacillus thermoleovorans, Geobacillus thermoleovorans A2, Escherichia coli JM83, Burkholderia cepacia, Burkholderia cepacia G4, Pseudomonas fluorescens, Pseudomonas fluorescens CFS 215, Ralstonia pickettii PK01, Rhodococcus sp., Rhodococcus sp. DK17, Pseudomonas sp. ND6, Geobacillus stearothermophilus BR219, Pseudomonas sp. phDV1, Pseudomonas sp. KB35B, Pseudomonas putida mt2, Pseudomonas sp. ZJF08, no activity in Pseudomonas aeruginosa, no activity in Pseudomonas aeruginosa RW41, Pseudomonas sp. CGMCC2953, Stenotrophomonas maltophilia, Stenotrophomonas maltophilia KB2, uncultured bacterium, Bacillus subtilis, Bacillus subtilis 168, Staphylococcus epidermidis, Pseudomonas putida BNF1, no activity in Treponema azotonutricium, no activity in Treponema azotonutricium ZAS-9, Treponema primitia, Treponema primitia ZAS-1, Treponema primitia ZAS-2, Achromobacter sp., Acinetobacter calcoaceticus, Bacillus cereus, Sphingobium yanoikuyae, Sphingobium yanoikuyae XLDN2-5, Pseudomonas songnenensis, Pseudomonas songnenensis wp3-1, Pseudomonas sp. HA10, Oceanimonas marisflavi, Oceanimonas marisflavi 102-Na3, Halalkalibacterium ligniniphilum, Halalkalibacterium ligniniphilum L1 [Kukor 1991, Junker 1994a, Junker 1994b, Inoue 1995, Gibson 1971, Arciero 1985, Kachhy 1976, Nozaki 1963, Candidus 1994, Klecka 1981, Kataeva 1990, Lee 1977, Iwaki 1982, Kang 1998, Murakami 1998, Chen 1998, Milo 1999, Cerdan 1995, Hassett 2000, Kukor 1996, Kim 2005, Jiang 2004, Jiang 2002, Sugimoto 2006, Tsirogianni 2005]
- further papers [Kim 2007, Hugo 1998, Zhou 2007, Cao 2008, Blasco 2008, Wei 2009, Brivio 2009, Guzik 2009, Lillis 2010, Chi 2010, George 2011, Wojcieszynska 2013, Wojcieszynska 2012, Mohite 2015, Xie 2014, Lucey 2014, Olukunle 2015, Guo 2015, Liu 2019, Zhao 2019, Hassan 2017, Li 2021, Adewale 2021]
- ATCC 23973; Pseudomonas putida [Hori 1973]
- ATCC 23975; Escherichia coli, Pseudomonas aeruginosa [Saeki 1980]
- C-1, ATCC 23974; Pseudomonas putida [Saeki 1980]
- F1 and PaW1; Pseudomonas putida [Kukor 1996]
- GJ31; Pseudomonas putida [Tropel 2002]
- JS765; Comamonas sp. [He 2007]
- KT 2440; Pseudomonas putida KT 2440, Pseudomonas putida [Cerdan 1994, Cerdan 1995]
- KT 2440; PaW94; Pseudomonas putida [Cerdan 1994]
- OC1; Pseudomonas sp., Pseudomonas sp. OC1 [Kojima 1961]
- OX1; Pseudomonas stutzeri, Pseudomonas stutzeri OX1 [Siani 2006]
- PaW94; Pseudomonas putida PaW94 [Cerdan 1994]
- PfF PC20, PfB PC21 - PfB PC23, PfC PC24 - PfB PC26, PfB PC28, PfC PC31, PfB PC32 - PfB PC34, PfB PC37, PfB PC38 and PfF P69 contain catechol 2,3-dioxygenase genes. The strains PfF PC17 and PfF p69 do not contain catechol 2,3-dioxygenase genes; Pseudomonas fluorescens [Merimaa 2006]
- PpG 1064; Pseudomonas putida, Pseudomonas putida PpG 1064 [Ghosal 1987]
- Ppu PC16, Ppu PC30, Ppu PC35, Ppu PC36 and Ppu PC39 contain catechol 2,3-dioxygenase genes. The stains Ppu PC14-PC16 and Ppu PC30 do not contain catechol 2,3-dioxygenase genes; Pseudomonas putida, Pseudomonas putida Ppu PC13 [Merimaa 2006]
- S-47; Pseudomonas sp., Pseudomonas sp. S-47 [Kim 1997]
- T-2; Pseudomonas putida, Pseudomonas putida T-2 [Takemori 1971]
- UWC1-pQM899; Pseudomonas putida, Pseudomonas putida UWC1-pQM899 [Edghill 1999]
- W31; Pseudomonas sp., Pseudomonas sp. W31 [Kukor 1996]
- ZD 4-3; Pseudomonas aeruginosa [Chen 2004]
- activity detected with 2-hydroxyboenzothiazole as growth substrate; Rhodococcus pyridinivorans, Rhodococcus pyridinivorans PA [Haroune 2002]
- amino acid sequence of nahH from Pseudomonas stutzeri NA1 shows 96% sequence identity with the catechol 2,3-dioxygenase gene from Pseudomonas putida strain H.; Absorption spectra and gas chromatography/mass spectrometry analyses of intermediate metabolites of salicylate or catechol degradation by a crude extract of Pseudomonas stutzeri NA1 reveals the presence of the meta-ring cleavage product 2-hydroxymuconate semialdehyde as a major constituent.; Pseudomonas stutzeri, Pseudomonas stutzeri NA1 [El-Sayed 2006]
- enzyme subgroup I.2.A, hybrid enzymes with type I.2.B enzyme from Sphingomonas sp.; Pseudomonas sp. [Okuta 2003]
- enzyme subgroup I.2.B, hybrid enzymes with type I.2.A enzyme from Pseudomonas sp.; Sphingomonas sp. [Okuta 2003]
- epigeic earthworm used in vermicomposting processes. Comparing initial wet olive cake and wet olive cake inoculated with Eisenia fetida catechol dioxygenase activity is detected. The catechol-dioxygenase apppears to be due to high microbial activity, catechol-dioxygenase is only detected when a vermincomposting process takes place on the wet olive cake.; Eisenia fetida [Saavedra 2006]
- fungi, strain 3020 DSV7240; no activity in Pleurotus ostreatus [Saavedra 2006]
- gene c23o; Planococcus sp. (in: Bacteria), Planococcus sp. (in: Bacteria) S5 [Hupert-Kocurek 2013b]
- glucose grown cells do not possess catechol 2,3-dioxygenase activity in appreciable quantity; Arthrobacter citreus [Karigar 2006]
- isolate A235; Halobacterium sp. [Acikgoz 2016]
- isolated from the marine sediment, chromosomal-encoded gene nahH; Ochrobactrum sp., Ochrobactrum sp. CH-19, Staphylococcus sp., Staphylococcus sp. KW-07 [Chang 2011]
- mt-2 paW1, ATCC 23973; Pseudomonas putida [Bertini 1994b, Kobayashi 1995]
- no catechol 2,3-dioxygenase is dectectable. Activity is measured by production of maleylpyruvate (increase in A375 nm) for catechol 2,3-dosygenase.; no activity in Fusarium sp., no activity in Fusarium sp. BI [Dodge 2005]
- pWWO-161 and UWC1; Pseudomonas putida [Winkler 1995]
- recombinantly expressed in Escherichia coli JM109; Acinetobacter sp., Acinetobacter sp. YAA [Takeo 2007a]
- strain Pmen PC1 - strain Pmen PC12 and Pmen PC19, all analysed stains contain catechol 2,3-dioxygenase genes; Pseudomonas mendocina [Merimaa 2006]
- strain a; Pseudomonas aeruginosa [Farr 1968]
- strain isolated from a heavy metal-polluted soil; Variovorax sp., Variovorax sp. 12S [Hupert-Kocurek 2013a]
- strains ED 8654 and JM 103; Escherichia coli [Williams 1990]
- A0A1J0TVF4; Rhodococcus sp. 2G [Zeng 2020]
- A0A290ZJW2; Thauera sp. K11 [Xi 2018]
- A0A346DAQ3; Sphingobium scionense, Sphingobium scionense DSM 19371 [Muthu 2018]
- A5HMH3; Alcaligenes faecalis, Alcaligenes faecalis IS-46 [Zhu 2008]
- A7LB47; Stenotrophomonas maltophilia, Stenotrophomonas maltophilia KB2 [Wojcieszynska 2011]
- bupB (Q842G7) (recombinantly expressed in Escherichia coli); Pseudomonas putida, Pseudomonas putida MT4 [Takeo 2007b]
- C23O (Q83U22) (strains 1YB2 and 1YdBTEX2); Pseudomonas sp. [Junca 2004]
- C3W4L8, C3W4L9, C3W4M0, C3W4M1, C3W4M2, C3W4M3, C3W4M4, C3W4M5, C3W4M6, C3W4M7; uncultured bacterium [Tancsics 2010]
- cdo (Q8KLV4); Pseudomonas stutzeri, Pseudomonas stutzeri OX1 [Viggiani 2004]
- E0Z1D2 (isolated from the marine sediment, plasmid-encoded gene nahH); Pseudomonas sp., Pseudomonas sp. CH-11 [Chang 2011]
- E7DDG2; Planococcus sp. (in: Bacteria), Planococcus sp. (in: Bacteria) S5, Planococcus sp. S5 [Hupert-Kocurek 2012, Hupert-Kocurek 2014a, Hupert-Kocurek 2015, Hupert-Kocurek 2014b]
- H9BG13; Burkholderia sp. HA-OP24 [Hassan 2014a]
- H9BG14; Pseudomonas sp. HA-OP22 [Hassan 2014a]
- lapB (Q7WYF5); Pseudomonas sp., Pseudomonas sp. KL28 [Jeong 2003]
- mndD (Q44048); Pseudomonas putida [Bauri 2022]
- Q52264; Pseudomonas putida UCC2 [Mars 1999]
- Q52264, cbzE (Q9Z417); Pseudomonas putida [Mars 1999]
- Q7BH44; Pseudomonas sp. [Park 2002]
- T1T0J4; Pseudomonas sp. HA10 [Hassan 2018]
- T1T1S4; Pseudomonas sp. HB01 [Hassan 2014b]
- T1WIF8; Pseudomonas sp. HA14 [Hassan 2018]
- T1WJ05; Pseudomonas sp. HA12 [Hassan 2018]
- V5W6K5; Saccharolobus solfataricus, Saccharolobus solfataricus 98/2, Saccharolobus solfataricus P2 [Chae 2007, Comte 2013, Izzo 2005]
- xylE (P06622); Pseudomonas putida, Pseudomonas putida mt-2 / ATCC 33015 / DSM 3931 / NCIB 12182 / NCIMB 12182, Pseudomonas putida SH1 [Ishida 2004, Huang 2010]
- xylE (P06622) (mt-2, used for identifying potential sites of introducing disulfide bond of C23O from Pseudomonas sp.); Pseudomonas putida [Wei 2009]
- xylE (Q4J6K0); Sulfolobus acidocaldarius, Sulfolobus acidocaldarius DSM 639 [Sokolova 2013]
- xylT (P23103); Pseudomonas putida mt-2 [Bartels 1984, Nakai 1983, Kita 1999, Bertini 1994a]

References:
[Kukor 1991] Kukor, J.J.; Olsen, R.H. Genetic organization and regulation of a meta cleaveage pathway for catechols produced from catabolism of toluene, benzene, phenol, and cresols by Pseudomonas pickettii PKO1 (1991), J. Bacteriol., 173, 4587-4594.
[Junker 1994a] Junker, F.; Field, J.A.; Bangerter, F.; Ramsteiner, K.; Kohler, H.P.; Joannou, C.L.; Mason, J.R.; Leisinger, T.; Cook, A.M. Oxygenation and sponataneous deamination of 2-aminobenzenesulphonic acid in Alcaligenes sp. strain O-1 with subsequent meta ring cleavage and spontaneous desulphonation to 2-hydroxymuconic acid (1994), Biochem. J., 300, 429-436.
[Junker 1994b] Junker, F.; Leisinger, T.; Cook, A.M. 3-Sulfocatechol 2,3-dioxygenase and other dioxygenases (EC 1.13.11.2 and EC 1.14.12.) in the degradative pathways of 2-aminobenzenesulfonic, benzenesulfonic and 4-toluenesulfonic acids in Alcaligenes sp. strain O-1 (1994), Microbiology, 140, 1713-1722.
[Inoue 1995] Inoue, J.; Shaw, J.P.; Rekik, M.; Harayama, S. Overlapping substrate specificities of benzaldehyde dehydrogenase (the xylC gene product) and 2-hydroxymuconic semialdehyde dehydrogenase (the xylG gene product) encoded by TOL plasmid pWW0 of Pseudomonas putida (1995), J. Bacteriol., 177, 1196-1201.
[Gibson 1971] Gibson, D.T. Assay of enzymes of aromatic metabolism (1971), Methods Microbiol., 6A, 463-478.
[Arciero 1985] Arciero, D.M.; Orville, A.M.; Lipscomb, J.D. Water and nitric oxide binding by protocatechuate 4,5-dioxygenase and catechol 2,3-dioxygenase. Evidence for binding of exogenous ligands to the active site Fe2+ of extradiol dioxygenases (1985), J. Biol. Chem., 260, 14035-14044.
[Kachhy 1976] Kachhy, A.N.; Modi, V.V. Properties of catachol-2,3-oxygenase from Pseudomonas aeruginosa (1976), Indian J. Biochem. Biophys., 13, 234-236.
[Ghosal 1987] Ghosal, D.; You, I.S.; Gunsalus, I.C. Nucleotide sequence and expression of gene nahH of plasmid NAH7 and homology with gene xylE of TOL pWWO (1987), Gene, 55, 19-28.
[Williams 1990] Williams, P.A.; Assinder, S.J.; Shaw, L.E. Construction of hybrid xylE genes between the two duplicate homologous genes from TOL plasmid pWW53: comparison of the kinetic properties of the gene products (1990), J. Gen. Microbiol., 136, 1583-1589.
[Hori 1973] Hori, K.; Hashimoto, T.; Nozaki, M. Kinetic studies on the reaction mechanism of dioxygenases (1973), J. Biochem., 74, 375-384.
[Nozaki 1963] Nozaki, M.; Kagamiyama, H.; Hayaishi, O. Metapyrocatechase, purification, crystallization and some properties (1963), Biochem. Z., 338, 582-590.
[Candidus 1994] Candidus, S.; van Pee, K.H.; Lingens, F. The catechol 2,3-dioxygenase gene of Rhodococcus rhodochrous CTM: nucleotide sequence, comparison with isofunctional dioxygenases and evidence for an active-site histidine (1994), Microbiology, 140, 321-330.
[Klecka 1981] Klecka, G.M.; Gibson, D.T. Inhibition of catechol 2,3-dioxygenase from Pseudomonas putida by 3-chlorocatechol (1981), Appl. Environ. Microbiol., 41, 1159-1165.
[Bartels 1984] Bartels, I.; Knackmusss, H.J.; Reineke, W. Suicide inactivation of catechol 2,3-dioxygenase from Pseudomonas putida mt-2 by 3-halocatechols (1984), Appl. Environ. Microbiol., 47, 500-505.
[Kataeva 1990] Kataeva, I.A.; Golovleva, L.A. Catechol 2,3-dioxygenases from Pseudomonas aeruginosa 2x (1990), Methods Enzymol., 188, 115-121.
[Lee 1977] Lee, Y.L.; Dagley, S. Comparison of two dioxygenases from Pseudomonas putida (1977), J. Bacteriol., 131, 1016-1017.
[Saeki 1980] Saeki, Y.; Nozaki, M.; Senoh, S. Cleavage of pyrogallol by non-heme iron-containing dioxygenases (1980), J. Biol. Chem., 255, 8465-8471.
[Iwaki 1982] Iwaki, M.; Nozaki, M. Immobilization of metapyrocatechase and its properties in comparison with the soluble enzyme (1982), J. Biochem., 91, 1549-1553.
[Kojima 1961] Kojima, Y.; Itada, N.; Hayaishi, O. Metapyrocatechase: a new catechol-cleaving enzyme (1961), J. Biol. Chem., 236, 2223-2228.
[Takemori 1971] Takemori, S.; Komiyama, T.; Katagiri, M. Apo- and reconstituted holoenzymes of metapyrocatechase from Pseudomonas putida (1971), Eur. J. Biochem., 23, 178-184.
[Nakai 1983] Nakai, C.; Hori, K.; Kagamiyama, H.; Nakazawa, T.; Nozaki, M. Purification, subunit structure, and partial amino acid sequence of metapyrocatechase (1983), J. Biol. Chem., 258, 2916-2922.
[Winkler 1995] Winkler, J.; Eltis, L.D.; Dwyer, D.F.; Rohde, M. Tetrameric structure and cellular location of catechol 2,3-dioxygenase (1995), Arch. Microbiol., 163, 65-69.
[Cerdan 1994] Cerdan, P.; Wasserfallen, A.; Rekik, M.; Timmis, K.N.; Harayama, S. Substrate specificity of catechol 2,3-dioxygenase encoded by TOL plasmid pWW0 of Pseudomonas putida and its relationship to cell growth (1994), J. Bacteriol., 176, 6074-6081.
[Kim 1997] Kim, K.P.; Seo, D.I.; Min, K.H.; Ka, J.O.; Park, Y.K.; Kim, C.K. Characteristics of catechol 2,3-dioxygenase produced by 4-chlorobenzoate-degrading Pseudomonas sp. S-47 (1997), J. Microbiol., 35, 295-299.
[Kang 1998] Kang, B.S.; Ha, J.Y.; Lim, J.C.; Lee, J.; Kim, C.K.; Min, K.R.; Kim, Y. Structure of catechol 2,3-dioxygenase gene from Alcaligenes eutrophus 335 (1998), Biochem. Biophys. Res. Commun., 245, 791-796.
[Park 2002] Park, D.W.; Chae, J.C.; Kim, Y.; Iida, T.; Kudo, T.; Kim, C.K. Chloroplast-type ferredoxin involved in reactivation of catechol 2,3-dioxygenase from Pseudomonas sp. S 47 (2002), J. Biochem. Mol. Biol., 35, 432-436.
[Edghill 1999] Edghill, L.A.; Russell, A.D.; Day, M.J.; Furr, J.R. Rapid evaluation of biocidal activity using a transposon-encoded catechol 2,3-dioxygenase from Pseudomonas putida (1999), J. Appl. Microbiol., 87, 91-98.
[Murakami 1998] Murakami, S.; Nakanishi, Y.; Kodama, N.; Takenaka, S.; Shinke, R.; Aoki, K. Purification, characterization, and gene analysis of catechol 2,3-dioxygenase from the aniline-assimilating bacterium Pseudomonas species AW-2 (1998), Biosci. Biotechnol. Biochem., 62, 747-752.
[Chen 1998] Chen, M.Q.; Yin, C.C.; Zhang, W.; Mao, Y.M.; Zhang, Z.H. Purification, crystallization and preliminary X-ray diffraction studies on the thermostable catechol 2,3-dioxygenase of Bacillus stearothermophilus expressed in Escherichia coli (1998), Acta Crystallogr. Sect. D, 54, 446-447.
[Milo 1999] Milo, R.E.; Duffner, F.M.; Muller, R. Catechol 2,3-dioxygenase from the thermophilic, phenol-degrading Bacillus thermoleovorans strain A2 has unexpected low thermal stability (1999), Extremophiles, 3, 185-190.
[Kita 1999] Kita, A.; Kita, S.; Fujisawa, I.; Inaka, K.; Ishida, T.; Horiike, K.; Nozaki, M.; Miki, K. An archetypical extradiol-cleaving catecholic dioxygenase: the crystal structure of catechol 2,3-dioxygenase (metapyrocatechase) from Pseudomonas putida mt-2 (1999), Structure Fold. Des., 7, 25-34.
[Bertini 1994a] Bertini, I.; Briganti, F.; Mangani, S.; Nolting, H.F.; Scozzafava, A. X-ray absorption studies on catechol 2,3-dioxygenase from Pseudomonas putida mt2 (1994), Biochemistry, 33, 10777-10784.
[Bertini 1994b] Bertini, I.; Briganti, F.; Scozzafava, A. Aliphatic and aromatic inhibitors binding to the active site of catechol 2,3-dioxygenase from Pseudomonas putida mt-2 (1994), FEBS Lett., 343, 56-60.
[Cerdan 1995] Cerdan, P.; Rekik, M.; Harayama, S. Substrate specificity differences between two catechol 2,3-dioxygenases encoded by the TOL and NAH plasmids from Pseudomonas putida (1995), Eur. J. Biochem., 229, 113-118.
[Kobayashi 1995] Kobayashi, T.; Ishida, T.; Horiike, K.; Takahara, Y.; Numao, N.; Nakazawa, A.; Nakazawa, T.; Nozaki, M. Overexpression of Pseudomonas putida catechol 2,3-dioxygenase with high specific activity by genetically engineered Escherichia coli (1995), J. Biochem., 117, 614-622.
[Hassett 2000] Hassett, D.J.; Ochsner, U.A.; Groce, S.L.; Parvatiyar, K.; Ma, J.F.; Lipscomb, J.D. Hydrogen peroxide sensitivity of catechol-2,3-dioxygenase: a cautionary note on use of xylE reporter fusions under aerobic conditions (2000), Appl. Environ. Microbiol., 66, 4119-4123.
[Kukor 1996] Kukor, J.J.; Olsen, R.H. Catechol 2,3-dioxygenases functional in oxygen-limited (hypoxic) environments (1996), Appl. Environ. Microbiol., 62, 1728-1740.
[Tropel 2002] Tropel, D.; Meyer, C.; Armengaud, J.; Jouanneau, Y. Ferredoxin-mediated reactivation of the chlorocatechol 2,3-dioxygenase from Pseudomonas putida GJ31 (2002), Arch. Microbiol., 177, 345-351.
[Haroune 2002] Haroune, N.; Combourieu, B.; Besse, P.; Sancelme, M.; Reemtsma, T.; Kloepfer, A.; Diab, A.; Knapp, J.S.; Baumberg, S.; Delort, A.M. Benzothiazole degradation by Rhodococcus pyridinovorans strain PA: evidence of a catechol 1,2-dioxygenase activity (2002), Appl. Environ. Microbiol., 68, 6114-6120.
[Kim 2005] Kim, D.; Chae, J.C.; Jang, J.Y.; Zylstra, G.J.; Kim, Y.M.; Kang, B.S.; Kim, E. Functional characterization and molecular modeling of methylcatechol 2,3-dioxygenase from o-xylene-degrading Rhodococcus sp. strain DK17 (2005), Biochem. Biophys. Res. Commun., 326, 880-886.
[Okuta 2003] Okuta, A.; Ohnishi, K.; Yagame, S.; Harayama, S. Intersubunit interaction and catalytic activity of catechol 2,3-dioxygenases (2003), Biochem. J., 371, 557-564.
[Jiang 2004] Jiang, Y.; Yang, X.; Liu, B.; Zhao, H.; Cheng, Q.; Cai, B. Catechol 2,3-dioxygenase from Pseudomonas sp. strain ND6: Gene sequence and enzyme characterization (2004), Biosci. Biotechnol. Biochem., 68, 1798-1800.
[Jiang 2002] Jiang, T.; Ji, C.; Sheng, X.; Chen, M.; Xie, Y.; Gong, W.; Mao, Y. Crystal structure of thermostable catechol 2,3-dioxygenase determined by multiwavelength anomalous dispersion method (2002), Chin. Sci. Bull., 47, 307-309.
[Ishida 2004] Ishida, T.; Tanaka, H.; Horiike, K. Quantitative structure-activity relationship for the cleavage of C3/C4-substituted catechols by a prototypal extradiol catechol dioxygenase with broad substrate specificity (2004), J. Biochem., 135, 721-730.
[Viggiani 2004] Viggiani, A.; Siani, L.; Notomista, E.; Birolo, L.; Pucci, P.; Di Donato, A. The role of the conserved residues His-246, His-199, and Tyr-255 in the catalysis of catechol 2,3-dioxygenase from Pseudomonas stutzeri OX1 (2004), J. Biol. Chem., 279, 48630-48639.
[Jeong 2003] Jeong, J.J.; Kim, J.H.; Kim, C.K.; Hwang, I.; Lee, K. 3- and 4-alkylphenol degradation pathway in Pseudomonas sp. strain KL28: genetic organization of the lap gene cluster and substrate specificities of phenol hydroxylase and catechol 2,3-dioxygenase (2003), Microbiology, 149, 3265-3277.
[Junca 2004] Junca, H.; Plumeier, I.; Hecht, H.J.; Pieper, D.H. Difference in kinetic behaviour of catechol 2,3-dioxygenase variants from a polluted environment (2004), Microbiology, 150, 4181-4187.
[Farr 1968] Farr, D.R.; Cain, R.B. Catechol oxygenase induction in Pseudomonas aeruginosa (1968), Biochem. J., 106, 879-885.
[Chen 2004] Chen, Y.X.; Liu, H.; Zhu, L.C.; Jin, Y.F. Cloning and characterization of a chromosome-encoded catechol 2,3-dioxygenase gene from Pseudomonas aeruginosa ZD 4-3 (2004), Mikrobiologiya, 73, 802-809.
[Sugimoto 2006] Sugimoto, K.; Matsufuzi, K.; Ohnuma, H.; Senda, M.; Fukuda, M.; Senda, T. Crystallization and preliminary crystallographic analysis of the catechol 2,3-dioxygenase PheB from Bacillus stearothermophilus BR219 (2006), Acta Crystallogr. Sect. F, F62, 125-127.
[El-Sayed 2006] El-Sayed, W.S. Molecular cloning of gene nahH encoding extradiol-type dioxygenase from the NAH plasmid of Pseudomonas stutzeri NA1 (2006), Ann. Microbiol., 56, 89-95.
[Dodge 2005] Dodge, A.G.; Wackett, L.P. Metabolism of bismuth subsalicylate and intracellular accumulation of bismuth by Fusarium sp. strain BI (2005), Appl. Environ. Microbiol., 71, 876-882.
[Merimaa 2006] Merimaa, M.; Heinaru, E.; Liivak, M.; Vedler, E.; Heinaru, A. Grouping of phenol hydroxylase and catechol 2,3-dioxygenase genes among phenol- and p-cresol-degrading Pseudomonas species and biotypes (2006), Arch. Microbiol., 186, 287-296.
[Tsirogianni 2005] Tsirogianni, E.; Aivaliotis, M.; Karas, M.; Tsiotis, G. Detection and characterisation of catechol 2,3-dioxygenase in an indigenous soil pseudomonad by MALDI-TOF MS using a column separation (2005), Biodegradation, 16, 181-186.
[Karigar 2006] Karigar, C.; Mahesh, A.; Nagenahalli, M.; Yun, D.J. Phenol degradation by immobilized cells of Arthrobacter citreus (2006), Biodegradation, 17, 47-55.
[Saavedra 2006] Saavedra, M.; Benitez, E.; Cifuentes, C.; Nogales, R. Enzyme activities and chemical changes in wet olive cake after treatment with Pleurotus ostreatus or Eisenia fetida (2006), Biodegradation, 17, 93-102.
[Siani 2006] Siani, L.; Viggiani, A.; Notomista, E.; Pezzella, A.; Di Donato, A. The role of residue Thr249 in modulating the catalytic efficiency and substrate specificity of catechol-2,3-dioxygenase from Pseudomonas stutzeri OX1 (2006), FEBS J., 273, 2963-2976.
[He 2007] He, Z.; Parales, R.E.; Spain, J.C.; Johnson, G.R. Novel organization of catechol meta pathway genes in the nitrobenzene degrader Comamonas sp. JS765 and its evolutionary implication (2007), J. Ind. Microbiol. Biotechnol., 34, 99-104.
[Chae 2007] Chae, J.C.; Kim, E.; Bini, E.; Zylstra, G.J. Comparative analysis of the catechol 2,3-dioxygenase gene locus in thermoacidophilic archaeon Sulfolobus solfataricus strain 98/2 (2007), Biochem. Biophys. Res. Commun., 357, 815-819.
[Kim 2007] Kim, Y.M.; Park, K.; Kim, W.C.; Shin, J.H.; Kim, J.E.; Park, H.D.; Rhee, I.K. Cloning and characterization of a catechol-degrading gene cluster from 3,4-dichloroaniline degrading bacterium Pseudomonas sp. KB35B (2007), J. Agric. Food Chem., 55, 4722-4727.
[Mars 1999] Mars, A.E.; Kingma, J.; Kaschabek, S.R.; Reineke, W.; Janssen, D.B. Conversion of 3-chlorocatechol by various catechol 2,3-dioxygenases and sequence analysis of the chlorocatechol dioxygenase region of Pseudomonas putida GJ31 (1999), J. Bacteriol., 181, 1309-1318.
[Hugo 1998] Hugo, N.; Armengaud, J.; Gaillard, J.; Timmis, K.N.; Jouanneau, Y. A novel -2Fe-2S- ferredoxin from Pseudomonas putida mt2 promotes the reductive reactivation of catechol 2,3-dioxygenase. (1998), J. Biol. Chem., 273, 9622-9629.
[Zhou 2007] Zhou, Y.; Wei, J.; Jiang, T.; Gao, W.; Ma, Y.; Wei, D. Characterisation of a thermostable catechol-2,3-dioxygenase from phenanthrene-degrading Pseudomonas sp. strain ZJF08 (2007), Ann. Microbiol., 57, 503-508.
[Takeo 2007a] Takeo, M.; Nishimura, M.; Shirai, M.; Takahashi, H.; Negoro, S. Purification and characterization of catechol 2,3-dioxygenase from the aniline degradation pathway of Acinetobacter sp. YAA and its mutant enzyme, which resists substrate inhibition (2007), Biosci. Biotechnol. Biochem., 71, 1668-1675.
[Takeo 2007b] Takeo, M.; Nishimura, M.; Takahashi, H.; Kitamura, C.; Kato, D.; Negoro, S. Purification and characterization of alkylcatechol 2,3-dioxygenase from butylphenol degradation pathway of Pseudomonas putida MT4 (2007), J. Biosci. Bioeng., 104, 309-314.
[Cao 2008] Cao, B.; Geng, A.; Loh, K.C. Induction of ortho- and meta-cleavage pathways in Pseudomonas in biodegradation of high benzoate concentration: MS identification of catabolic enzymes (2008), Appl. Microbiol. Biotechnol., 81, 99-107.
[Blasco 2008] Blasco, R.; Ramos, J.L.; Wittich, R.M. Pseudomonas aeruginosa strain RW41 mineralizes 4-chlorobenzenesulfonate, the major polar by-product from DDT manufacturing (2008), Environ. Microbiol., 10, 1591-1600.
[Wei 2009] Wei, J.; Zhou, Y.; Xu, T.; Lu, B. Rational design of catechol-2, 3-dioxygenase for improving the enzyme characteristics (2009), Appl. Biochem. Biotechnol., 162, 116-126.
[Brivio 2009] Brivio, M.; Schlosrich, J.; Ahmad, M.; Tolond, C.; Bugg, T.D. Investigation of acid-base catalysis in the extradiol and intradiol catechol dioxygenase reactions using a broad specificity mutant enzyme and model chemistry (2009), Org. Biomol. Chem., 7, 1368-1373.
[Zhu 2008] Zhu, C.; Zhang, L.; Zhao, L. Molecular cloning, genetic organization of gene cluster encoding phenol hydroxylase and catechol 2,3-dioxygenase in Alcaligenes faecalis IS-46 (2008), World J. Microbiol. Biotechnol., 24, 1687-1695.
[Guzik 2009] Guzik, U.; Gren, I.; Wojcieszynska, D.; Labuzek, S. Isolation and characterization of a novel strain of stenotrophomonas maltophilia possessing various dioxygenases for monocyclic hydrocarbon degradation (2009), Braz. J. Microbiol., 40, 285-291.
[Lillis 2010] Lillis, L.; Clipson, N.; Doyle, E. Quantification of catechol dioxygenase gene expression in soil during degradation of 2,4-dichlorophenol (2010), FEMS Microbiol. Ecol., 73, 363-369.
[Chi 2010] Chi, B.K.; Kobayashi, K.; Albrecht, D.; Hecker, M.; Antelmann, H. The paralogous MarR/DUF24-family repressors YodB and CatR control expression of the catechol dioxygenase CatE in Bacillus subtilis (2010), J. Bacteriol., 192, 4571-4581.
[Huang 2010] Huang, S.; Hsu, Y.; Wu, C.; Lynn, J.; Li, W. Thermal effects on the activity and structural conformation of catechol 2,3-dioxygenase from Pseudomonas putida SH1 (2010), J. Phys. Chem. B, 114, 987-992.
[George 2011] George, K.W.; Kagle, J.; Junker, L.; Risen, A.; Hay, A.G. Growth of Pseudomonas putida F1 on styrene requires increased catechol-2,3-dioxygenase activity, not a new hydrolase (2011), Microbiology, 157, 89-98.
[Tancsics 2010] Tancsics, A.; Szabo, I.; Baka, E.; Szoboszlay, S.; Kukolya, J.; Kriszt, B.; Marialigeti, K. Investigation of catechol 2,3-dioxygenase and 16S rRNA gene diversity in hypoxic, petroleum hydrocarbon contaminated groundwater (2010), Syst. Appl. Microbiol., 33, 398-406.
[Hupert-Kocurek 2012] Hupert-Kocurek, K.; Guzik, U.; Wojcieszynska, D. Characterization of catechol 2,3-dioxygenase from Planococcus sp. strain S5 induced by high phenol concentration (2012), Acta Biochim. Pol., 59, 345-351.
[Hupert-Kocurek 2013a] Hupert-Kocurek, K.; Saczynska, A.; Piotrowska-Seget, Z. Cadmium increases catechol 2,3-dioxygenase activity in Variovorax sp. 12S, a metal-tolerant and phenol-degrading strain (2013), Antonie van Leeuwenhoek, 104, 845-853.
[Wojcieszynska 2013] Wojcieszynska, D.; Hupert-Kocurek, K.; Guzik, U. Factors affecting activity of catechol 2,3-dioxygenase from 2-chlorophenol-degrading Stenotrophomonas maltophilia strain KB2 (2013), Biocatal. Biotransform., 31, 141-147.
[Wojcieszynska 2012] Wojcieszynska, D.; Hupert-Kocurek, K.; Jankowska, A.; Guzik, U. Properties of catechol 2,3-dioxygenase from crude extract of Stenotrophomonas maltophilia strain KB2 immobilized in calcium alginate hydrogels (2012), Biochem. Eng. J., 66, 1-7.
[Sokolova 2013] Sokolova, A.; Huang, S.L.; Duff, A.; Gilbert, E.P.; Li, W.H. Correlation of thermostability and conformational changes of catechol 2,3-dioxygenases from two disparate micro-organisms (2013), Biophys. Chem., 180-181, 145-152.
[Chang 2011] Chang, C.; Lee, J.; Ko, B.; Kim, S.; Chang, J. Staphylococcus sp. KW-07 contains nahH gene encoding catechol 2,3-dioxygenase for phenanthrene degradation and a test in soil microcosm (2011), Int. Biodeter. Biodegrad., 65, 198-203.
[Wojcieszynska 2011] Wojcieszynska, D.; Hupert-Kocurek, K.; Gren, I.; Guzik, U. High activity catechol 2,3-dioxygenase from the cresols - degrading Stenotrophomonas maltophilia strain KB2 (2011), Int. Biodeter. Biodegrad., 65, 853-858.
[Hupert-Kocurek 2013b] Hupert-Kocurek, K.; Stawicka, A.; Wojcieszynska, D.; Guzik, U. Cloning and mutagenesis of catechol 2,3-dioxygenase Gene from the Gram-positive Planococcus sp. strain S5 (2013), J. Mol. Microbiol. Biotechnol., 23, 381-390.
[Comte 2013] Comte, A.; Christen, P.; Davidson, S.; Pophillat, M.; Lorquin, J.; Auria, R.; Simon, G.; Casalot, L. Biochemical, transcriptional and translational evidences of the phenol-meta-degradation pathway by the hyperthermophilic (2013), PLoS One, 8, e82397.
[Izzo 2005] Izzo, V.; Notomista, E.; Picardi, A.; Pennacchio, F.; di Donato, A. The thermophilic archaeon Sulfolobus solfataricus is able to grow on phenol (2005), Res. Microbiol., 156, 677-689.
[Acikgoz 2016] Acikgoz, E.; Ozcan, B. Phenol biodegradation by halophylic archaea (2016), Int. Biodeter. Biodegrad., 107, 140-146.
[Hupert-Kocurek 2014a] Hupert-Kocurek, K.; Wojcieszynska, D.; Guzik, U. Altering substrate specificity of catechol 2,3-dioxygenase from Planococcus sp. strain S5 by random mutagenesis (2014), Acta Biochim. Pol., 61, 705-710 .
[Mohite 2015] Mohite, B. Efficient biotransformation of phenol and its derivatives using Streptococcus epidermis by catechol 2,3-dioxygenase metabolism (2015), Environ. Engin. Manag. J., 14, 843-849 .
[Xie 2014] Xie, Y.; Yu, F.; Wang, Q.; Gu, X.; Chen, W. Cloning of catechol 2,3-dioxygenase gene and construction of a stable genetically engineered strain for degrading crude oil (2014), Indian J. Microbiol., 54, 59-64 .
[Hassan 2018] Hassan, H.A.; Aly, A.A. Isolation and characterization of three novel catechol 2,3-dioxygenase from three novel haloalkaliphilic BTEX-degrading Pseudomonas strains (2018), Int. J. Biol. Macromol., 106, 1107-1114 .
[Hupert-Kocurek 2015] Hupert-Kocurek, K.; Wojcieszylska, D.; Guzik, U.; Borowski, T. A single amino acid substitution within catalytically non-active N-terminal domain of catechol 2,3-dioxygenase (C23O) increases enzyme activity towards 4-chlorocatechol (2015), J. Mol. Catal. B, 122, 64-71 .
[Hassan 2014a] Hassan, H. Detection, cloning, and expression of catechol 2,3 dioxygenase genes from novel polychlorinated biphenyl (PCB) degraders (2014), Life Sci. J., 11, 353-360 .
[Hassan 2014b] Hassan, H.; Zein Eldein, A.; Rizk, N. Cloning and kinetic properties of Catechol 2,3-dioxygenase from novel alkaliphilic BTEX-degrading Pseudomonas sp. HB01 (2014), Life Sci. J., 11, 376-384 .
[Lucey 2014] Lucey, K.; Leadbetter, J. Catechol 2,3-dioxygenase and other meta-cleavage catabolic pathway genes in the anaerobic termite gut spirochete Treponema primitia (2014), Mol. Ecol., 23, 1531-1543 .
[Olukunle 2015] Olukunle, O.F.; Babajide, O.; Boboye, B. Effects of temperature and ph on the activities of catechol 2,3-dioxygenase obtained from crude oil contaminated soil in Ilaje, Ondo state, Nigeria (2015), Open Microbiol. J., 9, 84-90 .
[Guo 2015] Guo, G.; Fang, T.; Wang, C.; Huang, Y.; Tian, F.; Cui, Q.; Wang, H. Isolation and characterization of two novel halotolerant catechol 2,3-dioxygenases from a halophilic bacterial consortium (2015), Sci. Rep., 5, 17603 .
[Hupert-Kocurek 2014b] Hupert-Kocurek, K.; Wojcieszylska, D.; Guzik, U. Activity of a carboxyl-terminal truncated form of catechol 2,3-dioxygenase from Planococcus sp. S5 (2014), Sci. World J., 2014, 598518 .
[Muthu 2018] Muthu, M.; Ophir, Y.; Macdonald, L.J.; Vaidya, A.; Lloyd-Jones, G. Versatile catechol dioxygenases in Sphingobium scionense WP01T (2018), Antonie van Leeuwenhoek, 111, 2293-2301 .
[Bauri 2022] Bauri, S.; Sen, M.; Das, R.; Mondal, S. In-silico investigation of the efficiency of microbial dioxygenases in degradation of sulfonylurea group herbicides (2022), Bioremediat. J., 26, 76-87 .
[Liu 2019] Liu, Z.; Zhang, Y.; Bian, C.; Xia, T.; Gao, Y.; Zhang, X.; Wang, H.; Ma, H.; Hu, Y.; Wang, X. Highly sensitive microbial biosensor based on recombinant Escherichia coli overexpressing catechol 2,3-dioxygenase for reliable detection of catechol (2019), Biosens. Bioelectron., 126, 51-58 .
[Zhao 2019] Zhao, Y.; Duan, W.; Xu, M.; Wu, P.; Xiao, L.; Ma, T.; Chao, Q. Integration and expression of catechol-2,3-dioxygenase gene in pyrene degrading bacteria genome (2019), Huan Jing Ke Xue, 13, 232-237 .
[Hassan 2017] Hassan, H.A.; Aly, A.A. Isolation and characterization of three novel catechol 2,3-dioxygenase from three novel haloalkaliphilic BTEX-degrading Pseudomonas strains (2017), Int. J. Biol. Macromol., 106, 1107 .
[Xi 2018] Xi, L.; Liu, D.; Wang, L.; Qiao, N.; Liu, J. Catechol 2,3-dioxygenase from a new phenolic compound degrader Thauera sp. K11 purification and biochemical characterization (2018), J. Basic Microbiol., 58, 255-262 .
[Zeng 2020] Zeng, X.H.; Du, H.; Zhao, H.M.; Xiang, L.; Feng, N.X.; Li, H.; Li, Y.W.; Cai, Q.Y.; Mo, C.H.; Wong, M.H.; He, Z.L. Insights into the binding interaction of substrate with catechol 2,3-dioxygenase from biophysics point of view (2020), J. Hazard. Mater., 391, 122211 .
[Li 2021] Li, J.; Li, Z.; Cao, M.; Liu, J. Expression and characterization of catechol 1,2-dioxygenase from Oceanimonas marisflavi 102-Na3 (2021), Protein Expr. Purif., 188, 105964 .
[Adewale 2021] Adewale, P.; Lang, A.; Huang, F.; Zhu, D.; Sun, J.; Ngadi, M.; Yang, T.C. A novel Bacillus ligniniphilus catechol 2,3-dioxygenase shows unique substrate preference and metal requirement (2021), Sci. Rep., 11, 23982 .